Reaction: NADP(+) (MNXM5) + Flavodoxin reduced (MNXM6271) = flavodoxin (oxidized) (MNXM6270) + NADPH (MNXM738702)
Not balanced or not checked.

The same reaction in each source database:
- ModelSEED: NADPH + H+ + flavodoxin (oxidized) = NADP + flavodoxin (reduced)

Names: flavodoxin reductase (NADPH); FLDR; ferredoxin--NADP(+) reductase
EC numbers: 1.18.1.2 (ferredoxin--NADP(+) reductase)
Source identifiers: ModelSEED rxn08519
MetaNetX MNXR135822
